A drug

[Properties]
Formula: C18H18ClNS. C2H4O2
Exact mass: 375.106
Mol weight: 375.9122

[Efficacy]
Antipsychotic, Neuroleptic, Dopamine receptor antagonist

[Targets]
DRD1
DRD2

[Pathways of the targets]
Neuroactive ligand-receptor interaction (hsa04080)
Dopaminergic synapse (hsa04728)

[Interactions]
Drug interaction

Name of this drug: Chlorprothixene acetate
KEGG drug D07686
Also called: Truxal (TN)

[Classification]
Anatomical Therapeutic Chemical (ATC) classification > N NERVOUS SYSTEM > N05 PSYCHOLEPTICS > N05A ANTIPSYCHOTICS > N05AF Thioxanthene derivatives > N05AF03 Chlorprothixene
Target-based classification of drugs > G Protein-coupled receptors > Rhodopsin family > Dopamine > DRD1
Target-based classification of drugs > G Protein-coupled receptors > Rhodopsin family > Dopamine > DRD2

[Comment]
Thioxanthene derivative
ATC code: N05AF03
Chemical structure group: DG00894

[Cross-references]
CAS: 58889-16-0
PubChem: 51091987
LigandBox: D07686
